Optic Atrophy
Organism: Homo sapiens
Source: DisGeNet, disease

Members (4):
DNM1L, NDUFS3, NMNAT1, SLC25A46